# 1-O-(1Z-Tetradecenyl)-2-(9Z-octadecenoyl)-sn-glycero-3-phosphocholine
KEGG compound C13895

[Properties]
- Formula: C40H79NO7P
- Exact mass: 716.5594
- Mol weight: 717.0315

[Classification]
- Lipids > GP  Glycerophospholipids > GP01 Glycerophosphocholines > GP0103 1-(1Z-alkenyl),2-acylglycerophosphocholines

[Cross-references]
- PubChem: 854140
- ChEBI: 34110
- 3DMET: B05675
- NIKKAJI: J2.787.087B
